Reaction: phosphatidylinositol 40:3(1-) (MNXM730327) + a very-long-chain (2'R)-2'-hydroxy-phytoceramide (MNXM744069) = (4R)-4-hydroxy-N-[(2R)-2-hydroxy-very-long-chain-acyl]-1-O-[(1D-myo-inositol-1-O-yl)hydroxyphosphoryl]sphinganine (MNXM738382) + a 1,2-diacyl-sn-glycerol (MNXM738562)
Mass and charge balanced.

The same reaction in each source database:
- MetaCyc: a 1-phosphatidyl-1D-myo-inositol + a very-long-chain (2'R)-2'-hydroxy-phytoceramide => a 1,2-diacyl-sn-glycerol + (4R)-4-hydroxy-N-[(2R)-2-hydroxy-very-long-chain-acyl]-1-O-[(1D-myo-inositol-1-O-yl)hydroxyphosphoryl]sphinganine

Names: inositol phosphoceramide synthase; phophatidylinositol ceramide phosphoinositol transferase; inositol phosphorylceramide synthase
EC numbers: 2.7.1.227 (inositol phosphorylceramide synthase)
Source identifiers: MetaCyc RXN3O-581
MetaNetX MNXR123645
